A human disease entry

Pathogens
  Clostridioides difficile
  toxin A/B
  pore-forming toxin

Drugs
  Fidaxomicin
  Bezlotoxumab

This disease is Pseudomembranous colitis.
KEGG disease H00338
Category: Bacterial infectious disease

Clostridium difficile is a gram-positive anaerobic bacillus that causes a broad spectrum of clinical symptoms ranging from mild diarrhea to severe pseudomembranous colitis. C. difficile can be transmitted by the fecal-oral route from person to person and instrument to patient.

Parent group
  Anaerobic infection

Classification
  Human diseases in ICD-11 classification > 01 Certain infectious or parasitic diseases > Gastroenteritis or colitis of infectious origin > Bacterial intestinal infections > 1A04  Intestinal infections due to Clostridioides difficile
  Genome-based classification of infectious diseases > Bacterial infections > Infections caused by Gram-positive bacteria

Cross-references
  ICD-11: 1A04
  MeSH: D004761
  MedlinePlus: 000259

References
  Kachrimanidou M and Malisiovas N. Clostridium difficile infection: a comprehensive review. Crit Rev Microbiol 37:178-87 (2011) doi:10.3109/1040841X.2011.556598
  Elliott B et al. Clostridium difficile-associated diarrhoea. Intern Med J 37:561-8 (2007) doi:10.1111/j.1445-5994.2007.01403.x
  Bouza E et al. Clinical manifestations, treatment and control of infections caused by Clostridium difficile. Clin Microbiol Infect 11 Suppl 4:57-64 (2005) doi:10.1111/j.1469-0691.2005.01165.x
